Reaction: D-xylotriose (MNXM1364288) [side 1] + H(+) (MNXM1) [side 1] + ADP (MNXM40333) [side 1] + phosphate (MNXM9) [side 1] = D-xylotriose (MNXM1364288) [side 2] + ATP (MNXM3) [side 1] + H2O (WATER) [side 1]
Mass and charge balanced. Transport between compartments.
Compounds:
- D-xylotriose (MNXM1364288; chebi:62783), C15H26O13, charge 0, SMILES OC1OC[C@@H](O[C@@H]2OC[C@@H](O[C@@H]3OC[C@@H](O)[C@H](O)[C@H]3O)[C@H](O)[C@H]2O)[C@H](O)[C@H]1O
- H(+) (MNXM1; mnx:PROTON), H, charge 1, SMILES [H+]
- ADP (MNXM40333; chebi:456216), C10H12N5O10P2, charge -3, SMILES NC1=NC=NC2=C1N=CN2[C@@H]1O[C@H](COP(=O)([O-])OP(=O)([O-])[O-])[C@@H](O)[C@H]1O
- phosphate (MNXM9; chebi:43474), HO4P, charge -2, SMILES [H]OP(=O)([O-])[O-]
- ATP (MNXM3; chebi:30616), C10H12N5O13P3, charge -4, SMILES NC1=NC=NC2=C1N=CN2[C@@H]1O[C@H](COP(=O)([O-])OP(=O)([O-])OP(=O)([O-])[O-])[C@@H](O)[C@H]1O
- H2O (WATER; mnx:WATER), H2O, charge 0, SMILES [H]O[H]

The same reaction in each source database:
- ModelSEED: H2O [inside] + ATP [inside] + xylotriose [outside] = ADP [inside] + Phosphate [inside] + H+ [inside] + xylotriose [inside]

Names: ATP phosphohydrolase (disaccharide-importing); 3.6.3.18-RXN.ce.metaexp.CPD-13215_CPD-13215; oligosaccharide-transporting ATPase
EC numbers: 3.6.3.18 (Transferred entry: 7.5.2.2)
Source identifiers: ModelSEED rxn18510
MetaNetX MNXR191203
